Automatic matches of the figure's words to Homo sapiens gene names (unchecked): PCNA, PTEN, SCO2, MDM2, TIGAR, PERP, BAX, GML, NOC2L, ID3, MCM10, NOTCH1, TK1, TAF6, KLF10, CDK2, KLF7, DTL, CBX1, FOXM1, PIM1, CUL4A, CDCA3, NFKB2, SSRP1

Caption: Analysis of p53 target genes in melanocytes treated with Nutlin-3 for 18 h. (A) Representation of p53 target genes based on microarray results. In red, up-regulated genes; in white, genes with no differential expression; in blue, down-regulated genes. (B) Representation of up-regulated (red) and down-regulated (blue) genes in the CDKN1A network generated by Ingenuity pathway analysis tools. Arrows represent the regulatory relationships between genes. (C) Schematic representation of tumor-suppressive activity of p53 in Ras-dependent DMBA-induced progression model from a melanocyte to nevus to metastatic melanoma. GA, growth arrest.
Paper: p53 prevents progression of nevi to melanoma predominantly through cell cycle regulation. Tamara Terzian, et al. Pigment Cell Melanoma Res. ;23(6):781-794. PMC3137930, Figure 8
Pathway figure: Analysis of p53 target genes in melanocytes treated with Nutlin-3 for 18 h
